Ozone
Cavia porcellus, Comparative Toxicogenomics Database, MeSH D010126

Ozone results in increased activity of protein:
- IL6, TNF (PMID 7598938)

Ozone results in increased expression of mRNA:
- CXCL8 (PMID 10619828)

Ozone affects the activity of protein:
- SFTPA1 (PMID 8727540)
